GPR Expression in Intestinal Biopsies From SCT Patients Is Upregulated in GvHD and Is Suppressed by Broad-Spectrum Antibiotics
GPR Expression in Intestinal Biopsies From SCT Patients Is Upregulated in GvHD and Is Suppressed by Broad-Spectrum Antibiotics. Sakhila Ghimire, et al. Front Immunol. 2021;12:753287. PMC8588834, F8

G-protein coupled receptor (GPR109A, GPR43 and GPR41) is predominantly expressed on epithelial and immune cells. GPR is activated by its ligand short chain fatty acids (SCFAs). In absence of broad-spectrum antibiotics (Abx), beneficial commensals produce SCFAs that activate GPR pathway. SCFA engage GPR-NLRP3 pathway for the maintainance of epithelial barrier. SCFA also engage GPR on immune cells to induce regulatory T cells. Patients who do not receive Abx show an upregulation of GPR expression in the presence of aGvHD suggesting a counterregulatory mechanism. Abx suppresses commensals leading to reduced SCFA hence less GPR. GPR-NLRP3 axis and GPR-Tregs axis are strongly abrogated by Abx. Abx also interfere with the upregulation of GPR during aGvHD.

Candidate Homo sapiens genes, from OCR of the figure and alias matching: FFAR3, FFAR2, SEMA6A, HCAR2, FOXP3, IL12A, IL12B, HDAC9, HDAC1, HDAC2, HDAC3, HDAC8, HDAC4, HDAC5, HDAC7, HDAC6, HDAC10, SIRT1, SIRT2, SIRT3, SIRT4, SIRT5, SIRT6, SIRT7, HDAC11
